A KEGG ortholog group

Reactions catalysed
  GDP-mannose + D-GlcA-beta-(1->2)-D-Man-alpha-(1->3)-D-Glc-beta-(1->4)-D-Glc-alpha-1-diphospho-ditrans,octacis-undecaprenol <=> GDP + D-Man-beta-(1->4)-GlcA-beta-(1->2)-D-Man-alpha-(1->3)-D-Glc-beta-(1->4)-D-Glc-alpha-1-diphospho-ditrans,octacis-undecaprenol (R09734)

Pathways
  Exopolysaccharide biosynthesis (map00543)

Functional classification
  KEGG Orthology (KO) > Brite Hierarchies > Protein families: metabolism > Glycosyltransferases
  Enzymes > 2. Transferases > 2.4  Glycosyltransferases > 2.4.1  Hexosyltransferases > 2.4.1.251  GlcA-beta-(1->2)-D-Man-alpha-(1->3)-D-Glc-beta-(1->4)-D-Glc-alpha-1-diphospho-ditrans,octacis-undecaprenol 4-beta-mannosyltransferase
  Glycosyltransferases > Polysaccharide > Bacterial polysaccharide (excluding LPS)
  Glycosyltransferase reactions [br08203.html] > Mannosyltransferase reactions

The ortholog described above: beta-1,4-mannosyltransferase
KEGG ortholog K13658
Symbol: gumI
EC: 2.4.1.251

Cross-references
  COG: COG0438
  CAZy: GT94

References
  Vorholter FJ et al. The genome of Xanthomonas campestris pv. campestris B100 and its use for the reconstruction of metabolic pathways involved in xanthan biosynthesis. J Biotechnol 134:33-45 (2008) PMID:18304669
